Synthesis of NSO-MENK
Supraspinal Peroxynitrite Modulates Pain Signaling by Suppressing the Endogenous Opioid Pathway. Joshua W. Little, et al. J Neurosci. 2012 Aug 8;32(32):10797-10808. PMC3511865, SF1

Automatic matches of the figure's words to Homo sapiens gene names (unchecked): NF2, F3, ADGRL2, CCDC80, DCLK2, ERVW-5, BOC
